# ClpXP complex

Organism: Homo sapiens
Source: CORUM
Purification: electron microscopy
Reference: PMID 16115876

In the presence of ATP, ClpX promotes interaction between two ClpP rings, forming a proteolytic active ClpXP complex: two rings of ClpP heptamers bind to two ClpX hexamers.

Subunits (2):
- CLPP (caseinolytic mitochondrial matrix peptidase proteolytic subunit): ATP-dependent Clp protease proteolytic subunit, mitochondrial; 14 copies
- CLPX (caseinolytic mitochondrial matrix peptidase chaperone subunit X): ATP-dependent Clp protease ATP-binding subunit clpX-like, mitochondrial; 12 copies

Functions: protein binding; mitochondrion; protein catabolic process
